long-chain fatty acid omega-monooxygenase
KEGG ortholog K20495
Symbol: CYP704B1
EC: 1.14.14.80

Reactions catalysed
  Fatty acid + Oxygen + [Reduced NADPH---hemoprotein reductase] <=> omega-Hydroxy fatty acid + [Oxidized NADPH---hemoprotein reductase] + H2O (R01348)
  Hexadecanoic acid + [Reduced NADPH---hemoprotein reductase] + Oxygen <=> 16-Hydroxypalmitate + [Oxidized NADPH---hemoprotein reductase] + H2O (R09451)
  (9Z)-Octadecenoic acid + [Reduced NADPH---hemoprotein reductase] + Oxygen <=> 18-Hydroxyoleate + [Oxidized NADPH---hemoprotein reductase] + H2O (R09452)

Pathways
  Fatty acid degradation (map00071)
  Cutin, suberine and wax biosynthesis (map00073)
  Metabolic pathways (map01100)

Functional classification
  KEGG Orthology (KO) > Brite Hierarchies > Protein families: metabolism > Cytochrome P450
  Enzymes > 1. Oxidoreductases > 1.14  Acting on paired donors, with incorporation or reduction of molecular oxygen > 1.14.14  With reduced flavin or flavoprotein as one donor, and incorporation of one atom of oxygen into the other donor > 1.14.14.80  long-chain fatty acid omega-monooxygenase
  Cytochrome P450 > Cytochrome P450, plant type > CYP704 family

Genes in model organisms
  Arabidopsis thaliana (thale cress): CYP704B1
  Oryza sativa japonica (Japanese rice): 4331756

References
  Dobritsa AA et al. CYP704B1 is a long-chain fatty acid omega-hydroxylase essential for sporopollenin synthesis in pollen of Arabidopsis. Plant Physiol 151:574-89 (2009) doi:10.1104/pp.109.144469
